Type: protein
Organism: Homo sapiens

Curated causal relations that act on it:
- TRIM7 (E3 ubiquitin-protein ligase TRIM7) stabilizes [this protein] by ubiquitination.
  Evidence (PMID 25851810; Homo sapiens): Taken together, these data suggest that Trim7 directly ubiquitinates RACO-1.
- Ub:E2 (complex: E2 conjugating enzyme, Ubiquitin) up-regulates the activity of [this protein] by ubiquitination.
  Evidence (PMID 34199813; Homo sapiens): The ubiquitination process is mediated sequentially by three classes of enzymes consisting of a Ub-activating enzyme E1, a Ub-conjugating enzyme E2, and a Ub ligase E3. Ub is first activated by E1 in an adenosine 5′-triphosphate (ATP)-dependent manner t

Regulated entity: RNF187
Identifier: Q5TA31
Protein name: E3 ubiquitin-protein ligase RNF187